MNXR191622: reaction in the MetaNetX namespace

Reaction: 2,4-dinitrocyclohexan-1-one (MNXM1106800) + H2O (WATER) = 4,6-dinitrohexanoate (MNXM1368257)
Mass and charge balanced.

The same reaction in each source database:
- ModelSEED rxn42524: H2O + 2,4-dinitrocyclohexan-1-one = 4,6-dinitrohexanoate
